SRSF4: pathway-derived functional interactions
Reactome functional interaction network. Organism: Homo sapiens.

SRSF4 acts on [catalysis, same complex, shared input] ACIN1, AQR, BCAS2, BUD13, BUD31, C9ORF78, CACTIN, CASC3, CCAR1, CCDC12, CDC40, CDC5L, CHERP, CRNKL1, CTNNBL1, CWC15, CWC22, CWC25, CWC27, DDX41, DDX42, DDX46, DHX16, DHX35, DHX38, DHX8, DNAJC8, EIF4A3, FAM32A, FAM50A, GPATCH1, GPKOW, HSPA8, ISY1, LENG1, MAGOH, MAGOHB, MFAP1, NKAP, NSRP1, NXF1, NXF2, NXT1, PHF5A, PLRG1, PNN, PPIE, PPIG, PPIL1, PPIL2, PPIL3, PPIL4, PPP1R8, PPWD1, PRCC, PRKRIP1, PRPF18, PRPF19, PRPF38A, PUF60, RBM17, RBM22, RBM5, RBM8A, RBMX2, RNF113A, RNPS1, SAP18, SDE2, SF3A1, SF3A2, SF3A3, SF3B1, SF3B2, SF3B3, SF3B4, SF3B5, SF3B6, SLU7, SMNDC1, SNIP1, SNRPA1, SNRPB2, SNRPN, SNW1, STEEP1, SYF2, TCERG1, U2SURP, UBL5, UPF3B, WBP4, WDR70, XAB2, YJU2, ZMAT2, ZNF830.
SRSF4 acts on [catalysis, shared input] CWF19L2, GCFC2, TFIP11.
SRSF4 acts on and is acted on by [catalysis, same complex, shared input] DHX15, PQBP1, SNRPB, SNRPD1, SNRPD2, SNRPD3, SNRPE, SNRPF, SNRPG, WBP11.
SRSF4 is acted on by [activation, shared input] AAAS, NDC1, NUP107, NUP133, NUP153, NUP155, NUP160, NUP188, NUP205, NUP210, NUP214, NUP35, NUP37, NUP42, NUP43, NUP50, NUP54, NUP58, NUP62, NUP85, NUP88, NUP93, NUP98, POM121, POM121C, RAE1, RANBP2, SEC13, SEH1L, TPR.
SRSF4 is acted on by [catalysis, same complex, shared input] CLP1, CPSF6, CPSF7, NUDT21, PCF11.
SRSF4 is acted on by [expression control] CTCF.
SRSF4 is functionally linked, without direction, to [same complex, shared input] ALYREF, CHTOP, DDX23, DDX39A, DDX39B, DDX5, DHX9, EFTUD2, GTF2F1, GTF2F2, HTATSF1, IK, LSM2, LSM3, LSM4, LSM5, LSM6, LSM7, LSM8, LUC7L3, MTREX, NCBP1, NCBP2, POLDIP3, POLR2A, POLR2B, POLR2C, POLR2D, POLR2E, POLR2F, POLR2G, POLR2H, POLR2I, POLR2J, POLR2K, POLR2L, PPIH, PRP4K, PRPF3, PRPF31, PRPF4, PRPF40A, PRPF6, PRPF8, RBM25, RBM39, RBM42, RBM7, SARNP, SART1, SF1, SMU1, SNRNP200, SNRNP27, SNRNP40, SNRNP70, SNRPA, SNRPC, SNU13, SRRM1, SRRM2, SRRT, SUGP1, THOC1, THOC2, THOC3, THOC5, THOC6, THOC7, TXNL4A, U2AF1, U2AF1L4, U2AF2, USP39, ZC3H11A.
SRSF4 is functionally linked, without direction, to [same complex] CD2BP2, CPSF1, CPSF2, CPSF3, CPSF4, CSTF1, CSTF2, CSTF2T, CSTF3, ELAVL1, ELAVL2, FIP1L1, FUS, HNRNPA0, HNRNPA1, HNRNPA2B1, HNRNPA3, HNRNPC, HNRNPD, HNRNPF, HNRNPH1, HNRNPH2, HNRNPK, HNRNPL, HNRNPM, HNRNPR, HNRNPU, HNRNPUL1, PABPN1, PAPOLA, PCBP1, PCBP2, PTBP1, RBMX, SRSF1, SRSF11, SRSF2, SRSF3, SRSF5, SRSF6, SRSF7, SRSF9, SYMPK, WDR33, YBX1.